Pathway figure: Diagram of tetrahydrofolate (THF)-dependent pathway of methionine transmethylation to homocysteine and the transsulfuration pathway from homocysteine to GSH synthesis
Paper: Efficacy of methylcobalamin and folinic acid treatment on glutathione redox status in children with autism. S Jill James, et al. Am J Clin Nutr. 2009 Jan;89(1):425-430. PMC2647708, F1

Caption: Diagram of tetrahydrofolate (THF)-dependent pathway of methionine transmethylation to homocysteine and the transsulfuration pathway from homocysteine to GSH synthesis. MS, methionine synthase; SAH, S-adenosylhomocysteine; SAHH, SAH hydrolase; GSSG, oxidized glutathione disulfide; SAM, S-adenyosylmethionine; MTase, methyltransferase.
